# cytochrome P450 family 705 subfamily A
KEGG ortholog K23814
Symbol: CYP705A
EC: 1.14.-.-

Functional classification
* KEGG Orthology (KO) > Brite Hierarchies > Protein families: metabolism > Cytochrome P450
* Cytochrome P450 > Cytochrome P450, plant type > CYP705 family

Genes in model organisms
* Arabidopsis thaliana (thale cress): CYP705A24, CYP705A27, CYP705A25, CYP705A6, CYP705A13, CYP705A8, CYP705A9, CYP705A15, CYP705A18, CYP705A19, CYP705A20, CYP705A21, CYP705A22, CYP705A23, CYP705A28, CYP705A30, CYP705A32, CYP705A33, AT3G32047, CYP705A1, CYP705A2, CYP705A3, CYP705A4, CYP705A12

References
* Sohrabi R et al. In planta variation of volatile biosynthesis: an alternative biosynthetic route to the formation of the pathogen-induced volatile homoterpene DMNT via triterpene degradation in Arabidopsis roots. Plant Cell 27:874-90 (2015) PMID:25724638 [CYP705A1]
